DDT degradation in Geobacillus icigianus
Subsystem of Kulyashov2020 - Genome-Scale Metabolic Model for Geobacillus icigianus (BioModels BIOMD0000001091), a genome-scale metabolic model of Geobacillus icigianus. It holds 1 reaction and 1 gene.
The model assigns no subsystems; reactions are grouped by the KEGG pathway of their KEGG reaction, so a group may be only a fragment of its pathway.

- 6-Oxo-2-hydroxy-7-(4'-chlorophenyl)-3,8,8-trichloroocta-2E,4E,7E- trienoate + H2O <-> 2-(4'-Chlorophenyl)-3,3-dichloropropenoate + 2-Hydroxy-3-chloropenta-2,4-dienoate + H+ in the cytosol. rxn06905 (EC 3.7.1.-), encoded by EP10_11175. KEGG R05363; MetaNetX MNXR109514.